1,3-beta-glucanosyltransferase GAS3
KEGG ortholog K22834
Symbol: GAS3
EC: 2.4.1.-

## Functional classification
  KEGG Orthology (KO) > Brite Hierarchies > Protein families: metabolism > Glycosyltransferases
  KEGG Orthology (KO) > Brite Hierarchies > Protein families: genetic information processing > Chromosome and associated proteins
  Glycosyltransferases > Polysaccharide > Structural polysaccharide
  Chromosome and associated proteins > Eukaryotic type > Histone modification proteins > Other histone modification proteins

## Genes in model organisms
  Saccharomyces cerevisiae (budding yeast): GAS3

## Cross-references
  GO: 0042124
  CAZy: GH72

## References
  Ragni E et al. The Gas family of proteins of Saccharomyces cerevisiae: characterization and evolutionary analysis. Yeast 24:297-308 (2007) PMID:17397106
